L-sorbose 1-dehydrogenase
Rhea reaction RHEA:24878

Enzyme classification: EC 1.1.99.32, L-sorbose 1-dehydrogenase
Equation: L-sorbopyranose + A = 1-dehydro-L-sorbose + AH2
Left side:
- L-sorbopyranose: CHEBI:48649; formula C6H12O6, charge 0; SMILES OCC1(O)OC[C@H](O)[C@@H](O)[C@@H]1O
- A [hydrogen acceptor]: CHEBI:13193; formula R, charge 0; SMILES *
Right side:
- 1-dehydro-L-sorbose [L-xylo-hexos-2-ulose]: CHEBI:48657; formula C6H10O6, charge 0; SMILES O=CC(=O)[C@@H](O)[C@H](O)[C@@H](O)CO
- AH2 [hydrogen donor]: CHEBI:17499; formula H2R, charge 0; SMILES [H]*[H]
Reaction SMILES (left to right): OCC1(O)OC[C@H](O)[C@@H](O)[C@@H]1O.*>>[H]C(=O)C(=O)[C@@H](O)[C@H](O)[C@@H](O)CO.[H]*[H]
Status: approved, chemically balanced.
Cross-references: MetaCyc RXN-8782; KEGG R09551
Comment: Published in: "Isolation and characterization of membrane-bound L-sorbose dehydrogenase from Gluconobacter melanogenus UV10." Sugisawa, T., Hoshino, T., Nomura, S. and Fujiwara, A. Agric. Biol. Chem. 55 (1991) 363–370.

Enzymes curated in Swiss-Prot (1 proteins, 1 organisms):
- Gluconobacter oxydans (Gluconobacter suboxydans): L-sorbose 1-dehydrogenase (Q47944)

Literature: PMID:27392874
